Organism: Arabidopsis thaliana (Mouse-ear cress)

Sub-pathway: L-threonine from L-aspartate
Step 1 of 5: Aspartokinase 1, chloroplastic, gene AK1 (At5g13280), UniProt Q9LYU8, EC 2.7.2.4
  L-aspartate + ATP = 4-phospho-L-aspartate + ADP [RHEA:23776]
  Regulation: Inhibited by S-adenosyl-L-methionine (SAM) and lysine in a synergistic manner. No inhibition by threonine, leucine or SAM alone, and no activation or inhibition by alanine, cysteine, isoleucine, serine, valine, methionine, glutamine, asparagine, glutamic acid or arginine.
  Location: Plastid, chloroplast
Step 1 of 5: Aspartokinase 2, chloroplastic, gene AK2 (At5g14060), UniProt O23653, EC 2.7.2.4
  L-aspartate + ATP = 4-phospho-L-aspartate + ADP [RHEA:23776]
  Regulation: Allosterically inhibited by lysine, but not by S-adenosyl-L-methionine (SAM). K(0.5) for lysine in the presence of physiological concentrations of substrates is 12.5 uM. No inhibition by threonine or leucine and no activation or inhibition by alanine, cysteine, isoleucine, serine, valine, methionine, glutamine, asparagine, glutamic acid or arginine.
  Location: Plastid, chloroplast
Step 1 of 5: Aspartokinase 3, chloroplastic, gene AK3 (At3g02020), UniProt Q9S702, EC 2.7.2.4
  L-aspartate + ATP = 4-phospho-L-aspartate + ADP [RHEA:23776]
  Regulation: Allosterically inhibited by lysine, but not by S-adenosyl-L-methionine (SAM). K(0.5) for lysine in the presence of physiological concentrations of substrates is 7.4 uM. No inhibition by threonine or leucine and no activation or inhibition by alanine, cysteine, isoleucine, serine, valine, methionine, glutamine, asparagine, glutamic acid or arginine.
  Location: Plastid, chloroplast
Step 1 of 5: Bifunctional aspartokinase/homoserine dehydrogenase 1, chloroplastic, gene AKHSDH1 (At1g31230), UniProt Q9SA18, EC 2.7.2.4, 1.1.1.3
  L-aspartate 4-semialdehyde + NADPH + H(+) => L-homoserine + NADP(+) [RHEA:15761] PMID:16216875
  L-aspartate 4-semialdehyde + NADH + H(+) => L-homoserine + NAD(+) [RHEA:15757] PMID:16216875
  L-aspartate + ATP => 4-phospho-L-aspartate + ADP [RHEA:23776] PMID:16216875
  Cofactors: a metal cation
  Regulation: Inhibition of aspartate kinase activity by threonine and leucine and 3-fold activation by cysteine, isoleucine, valine, serine and alanine at 2.5 mM. Partial inhibition of homoserine dehydrogenase activity by threonine and cysteine (14% of activity remaining at saturation with either amino acid). No synergy between the effectors for both activation or inhibition.
  Location: Plastid, chloroplast
  Function: Bifunctional aspartate kinase and homoserine dehydrogenase that catalyzes the first and the third steps toward the synthesis of lysine, methionine and threonine from aspartate.
  Evidence for the pathway: curator inference (PMID:16216875)
Step 1 of 5: Bifunctional aspartokinase/homoserine dehydrogenase 2, chloroplastic, gene AKHSDH2 (At4g19710), UniProt O81852, EC 2.7.2.4, 1.1.1.3
  L-aspartate 4-semialdehyde + NADPH + H(+) => L-homoserine + NADP(+) [RHEA:15761] PMID:11812230, PMID:12435751, PMID:16216875
  L-homoserine + NAD(+) = L-aspartate 4-semialdehyde + NADH + H(+) [RHEA:15757]
  L-aspartate + ATP => 4-phospho-L-aspartate + ADP [RHEA:23776] PMID:11812230, PMID:16216875, PMID:12435751
  Cofactors: a metal cation
  Regulation: Threonine interaction with Gln-443 leads to inhibition of aspartate kinase activity and facilitates the binding of a second threonine on Gln-524, leading to a partial inhibition of homoserine dehydrogenase activity (25% of activity remaining at saturation with threonine). Homoserine dehydrogenase activity is also partially inhibited by cysteine (15% of activity remaining at saturation with cysteine). No synergy between threonine and cysteine for the inhibition. 13-fold activation of aspartate kinase activity by cysteine, isoleucine, valine, serine and alanine at 2.5 mM and 4-fold activation by leucine at 2.5 mM, but no activation of homoserine dehydrogenase activity.
  Location: Plastid, chloroplast
  Function: Bifunctional aspartate kinase and homoserine dehydrogenase that catalyzes the first and the third steps toward the synthesis of lysine, methionine and threonine from aspartate.
  Evidence for the pathway: curator inference (PMID:11812230, PMID:16216875)
Step 3 of 5: Bifunctional aspartokinase/homoserine dehydrogenase 1, chloroplastic, gene AKHSDH1 (At1g31230), UniProt Q9SA18, EC 2.7.2.4, 1.1.1.3
  L-aspartate 4-semialdehyde + NADPH + H(+) => L-homoserine + NADP(+) [RHEA:15761] PMID:16216875
  L-aspartate 4-semialdehyde + NADH + H(+) => L-homoserine + NAD(+) [RHEA:15757] PMID:16216875
  L-aspartate + ATP => 4-phospho-L-aspartate + ADP [RHEA:23776] PMID:16216875
  Cofactors: a metal cation
  Regulation: Inhibition of aspartate kinase activity by threonine and leucine and 3-fold activation by cysteine, isoleucine, valine, serine and alanine at 2.5 mM. Partial inhibition of homoserine dehydrogenase activity by threonine and cysteine (14% of activity remaining at saturation with either amino acid). No synergy between the effectors for both activation or inhibition.
  Location: Plastid, chloroplast
  Evidence for the pathway: curator inference (PMID:16216875)
Step 3 of 5: Bifunctional aspartokinase/homoserine dehydrogenase 2, chloroplastic, gene AKHSDH2 (At4g19710), UniProt O81852, EC 2.7.2.4, 1.1.1.3
  L-aspartate 4-semialdehyde + NADPH + H(+) => L-homoserine + NADP(+) [RHEA:15761] PMID:11812230, PMID:12435751, PMID:16216875
  L-homoserine + NAD(+) = L-aspartate 4-semialdehyde + NADH + H(+) [RHEA:15757]
  L-aspartate + ATP => 4-phospho-L-aspartate + ADP [RHEA:23776] PMID:11812230, PMID:16216875, PMID:12435751
  Cofactors: a metal cation
  Regulation: Threonine interaction with Gln-443 leads to inhibition of aspartate kinase activity and facilitates the binding of a second threonine on Gln-524, leading to a partial inhibition of homoserine dehydrogenase activity (25% of activity remaining at saturation with threonine). Homoserine dehydrogenase activity is also partially inhibited by cysteine (15% of activity remaining at saturation with cysteine). No synergy between threonine and cysteine for the inhibition. 13-fold activation of aspartate kinase activity by cysteine, isoleucine, valine, serine and alanine at 2.5 mM and 4-fold activation by leucine at 2.5 mM, but no activation of homoserine dehydrogenase activity.
  Location: Plastid, chloroplast
  Evidence for the pathway: curator inference (PMID:11812230, PMID:16216875)
Step 4 of 5: Homoserine kinase, gene HSK (At2g17265), UniProt Q8L7R2, EC 2.7.1.39
  L-homoserine + ATP => O-phospho-L-homoserine + ADP + H(+) [RHEA:13985] PMID:15703056
  Location: Plastid, chloroplast stroma
Step 5 of 5: Threonine synthase 1, chloroplastic, gene TS1 (At4g29840), UniProt Q9S7B5, EC 4.2.3.1
  O-phospho-L-homoserine + H2O = L-threonine + phosphate [RHEA:10840] PMID:10429206
  Cofactors: pyridoxal 5'-phosphate
  Regulation: Allosterically activated by S-adenosyl-L-methionine (SAM). Activated by S-adenosyl-L-ethionine, 5'-amino-5'-deoxyadenosine, sinefungin and 5'-deoxy-5-methylthioadenosine. Inhibited by AMP.
  Location: Plastid, chloroplast
Step 5 of 5: Threonine synthase 2, chloroplastic, gene TS2 (At1g72810), UniProt Q9SSP5, EC 4.2.3.1
  O-phospho-L-homoserine + H2O = L-threonine + phosphate [RHEA:10840]
  Cofactors: pyridoxal 5'-phosphate
  Regulation: Allosterically activated by S-adenosyl-methionine (SAM).
  Location: Plastid, chloroplast

Pathway: L-threonine biosynthesis (amino-acid biosynthesis) in Arabidopsis thaliana (Mouse-ear cress).
